E3 ubiquitin ligase: KLHL25 (kelch like family member 25)
Species: Homo sapiens
Database: UbiBrowser, known E3 ligase substrates
Description: E3 family: BTB_3

Substrates (1):
- EIF4EBP1 (eukaryotic translation initiation factor 4E binding protein 1): We identified the KLHL25-CUL3 complex as the E3 ubiquitin ligase, which targets hypophosphorylated 4E-BP1; PMID 22578813
